EIF3D: pathway-derived functional interactions
Reactome functional interaction network. Organism: Homo sapiens.

- EIF3D is acted on by [activation, shared input] EIF5.
- EIF3D is functionally linked, without direction, to [same complex, shared input] EIF1AX, EIF2S1, EIF2S2, EIF2S3, EIF4A1, EIF4A2, EIF4B, EIF4E, EIF4G1, EIF4H, FAU, PABPC1, RPL13A, RPS10, RPS11, RPS12, RPS13, RPS14, RPS15, RPS15A, RPS16, RPS17, RPS18, RPS19, RPS2, RPS20, RPS21, RPS23, RPS24, RPS25, RPS26, RPS27, RPS27A, RPS28, RPS29, RPS3, RPS3A, RPS4X, RPS4Y1, RPS5, RPS6, RPS7, RPS8, RPS9, RPSA.
- EIF3D is functionally linked, without direction, to [same complex] EIF3A, EIF3B, EIF3C, EIF3E, EIF3F, EIF3G, EIF3H, EIF3I, EIF3J, EIF3K, EIF3L, EIF3M.